Reaction: diphosphate (MNXM11) + Iso C161 CoA (MNXM168011) + AMP (MNXM728294) = ATP (MNXM3) + CoA (MNXM727276) + Fatty acid (Iso-C16:1) (MNXM8601)
Not balanced or not checked.

The same reaction in each source database:
- BiGG: AMP C10H12N5O7P + Diphosphate + Iso C161 CoA C37H60N7O17P3S1 = ATP C10H12N5O13P3 + Coenzyme A + Fatty acid (Iso-C16:1)

Names: Fatty acid CoA ligase Iso C161

Source identifiers: BiGG FACOAL161_ISO
MetaNetX MNXR99157
